Congenital Nephrogenic Diabetes Insipidus
Organism: Homo sapiens
Source: DisGeNet, disease

Members (3):
1. AQP2, AVPR2, PRKCA